Organism: Pseudomonas putida (strain GB-1)

Sub-pathway: (S)-tetrahydrodipicolinate from L-aspartate
Step 4 of 4: 4-hydroxy-tetrahydrodipicolinate reductase, gene dapB (PputGB1_4726), UniProt B0KIS3, EC 1.17.1.8
  (S)-2,3,4,5-tetrahydrodipicolinate + NAD(+) + H2O = (2S,4S)-4-hydroxy-2,3,4,5-tetrahydrodipicolinate + NADH + H(+) [RHEA:35323]
  (S)-2,3,4,5-tetrahydrodipicolinate + NADP(+) + H2O = (2S,4S)-4-hydroxy-2,3,4,5-tetrahydrodipicolinate + NADPH + H(+) [RHEA:35331]
  Location: Cytoplasm
  Function: Catalyzes the conversion of 4-hydroxy-tetrahydrodipicolinate (HTPA) to tetrahydrodipicolinate.
  Evidence for the pathway: by sequence model

Sub-pathway: LL-2,6-diaminopimelate from (S)-tetrahydrodipicolinate (succinylase route)
Step 3 of 3: Succinyl-diaminopimelate desuccinylase, gene dapE (PputGB1_1130), UniProt B0KS83, EC 3.5.1.18
  N-succinyl-(2S,6S)-2,6-diaminopimelate + H2O = (2S,6S)-2,6-diaminopimelate + succinate [RHEA:22608]
  Cofactors: Zn(2+), Co(2+)
  Evidence for the pathway: by sequence model

Sub-pathway: DL-2,6-diaminopimelate from LL-2,6-diaminopimelate
Step 1 of 1: Diaminopimelate epimerase, gene dapF (PputGB1_5289), UniProt B0KQ41, EC 5.1.1.7
  (2S,6S)-2,6-diaminopimelate = meso-2,6-diaminopimelate [RHEA:15393]
  Location: Cytoplasm
  Evidence for the pathway: by sequence model

Pathway: L-lysine biosynthesis via DAP pathway (amino-acid biosynthesis) in Pseudomonas putida (strain GB-1).
